Platelet activation, signaling and aggregation

Organism: Homo sapiens
Source: Reactome R-HSA-76002; GO: platelet activation (GO:0030168)

Part of: Hemostasis
Child pathways:
- Signal amplification
- Response to elevated platelet cytosolic Ca2+
- GP1b-IX-V activation signalling
- Thrombin signalling through proteinase activated receptors (PARs)
- GPVI-mediated activation cascade
- Platelet Aggregation (Plug Formation)
- Effects of PIP2 hydrolysis

Platelet activation begins with the initial binding of adhesive ligands and of the excitatory platelet agonists (released or generated at the sites of vascular trauma) to cognate receptors on the platelet membrane (Ruggeri 2002). Intracellular signaling reactions then enhance the adhesive and procoagulant properties of tethered platelets or of platelets circulating in the proximity. Once platelets have adhered they degranulate, releasing stored secondary agents such as ADP, ATP, and synthesize thromboxane A2. These amplify the response, activating and recruiting further platelets to the area and promoting platelet aggregation. These amplify the response, activating and recruiting further platelets to the area and promoting platelet aggregation. Adenosine nucleotides signal through P2 purinergic receptors on the platelet membrane. ADP activates P2Y1 and P2Y12, which signal via both the alpha and gamma:beta components of the heterotrimeric G-protein (Hirsch et al. 2001, 2006),
while ATP activates the ionotropic P2X1 receptor (Kunapuli et al. 2003). Activation of these receptors initiates a complex signaling cascade that ultimately results in platelet activation, aggregation and thrombus formation (Kahner et al. 2006).
Integrin AlphaIIbBeta3 is the most abundant platelet receptor, with 40 000 to 80 000 copies per resting platelet, acting as a major receptor for fibrinogen and other adhesive molecules (Wagner et al. 1996). Activation of AlphaIIbBeta3 enhances adhesion and leads to platelet-platelet interactions, and thus aggregation (Philips et al. 1991). GP VI is the most potent collagen receptor initiating signal generation, an ability derived from its interaction with the FcRI gamma chain. This results in the phosphorylation of the gamma-chain by non-receptor tyrosine kinases of the Src family (1). The phosphotyrosine motif is recognized by the SH2 domains of Syk, a tyrosine kinase. This association activates the Syk enzyme, leading to activation (by tyrosine phosphorylation) of PLC gamma2 (2). Thrombin is an important platelet agonist generated on the membrane of stimulated platelets. Thrombin acts via cell surface Protease Activated Receptors (PARs). PARs are G-protein coupled receptors activated by a proteolytic cleavage in an extracellular loop (Vu, 1991) (3). Activated PARs signal via G alpha q (4) and via the beta:gamma component of the G-protein (5). Both stimulate PLC giving rise to PIP2 hydrolysis and consequent activation of PI3K (6). PLCgamma2 activation also gives rise to IP3 (7) which stimulates the IP3 receptor (8) leading to increased intracellular calcium. Platelet activation further results in the scramblase-mediated transport of negatively-charged phospholipids to the platelet surface. These phospholipids provide a catalytic surface (with the charge provided by phosphatidylserine and phosphatidylethanolamine) for the tenase complex (formed by the activated forms of the blood coagulation factors factor VIII and factor I).
PMID: 12411949, 11511514, 1672265, 8704248, 2018971, 12681240, 17059469, 16543958

Genes (sub-pathways included) (260): A1BG, A2M, AAMP, ABCC4, ABHD12, ABHD6, ACTN1, ACTN2, ACTN4, ADRA2A, ADRA2B, ADRA2C, AHSG, AKT1, ALB, ALDOA, ANXA5, APBB1IP, APLP2, APOA1, APOH, APOOL, APP, ARRB1, ARRB2, BCAR1, BRPF3, CALM1, CALU, CAP1, CD109, CD36, CD63, CD9, CDC37L1, CDC42, CFD, CFL1, CHID1, CLEC1B, CLEC3B, CLU, CRK, CSK, CTSW, CYB5R1, CYRIB, DAGLA, DAGLB, DGKA, DGKB, DGKD, DGKE, DGKG, DGKH, DGKI, DGKK, DGKQ, DGKZ, ECM1, EGF, ENDOD1, F13A1, F2, F2R, F2RL2, F2RL3, F5, F8, FAM3C, FCER1G, FERMT3, FGA, FGB, FGG, FLNA, FN1, FYN, GAS6, GNA11, GNA12, GNA13, GNA14, GNA15, GNAI1, GNAI2, GNAI3, GNAQ, GNAT3, GNB1, GNB2, GNB3, GNB4, GNB5, GNG10, GNG11, GNG12, GNG13, GNG2, GNG3, GNG4, GNG5, GNG7, GNG8, GNGT1, GNGT2, GP1BA, GP1BB, GP5, GP6, GP9, GRB2, GTPBP2, HABP4, HGF, HRG, HSPA5, IGF1, IGF2, ISLR, ITGA2B, ITGB3, ITIH3, ITIH4, ITPR1, ITPR2, ITPR3, KNG1, LAMP2, LAT, LCK, LCP2, LEFTY2, LGALS3BP, LHFPL2, LY6G6F, LYN, MAGED2, MANF, MAPK1, MAPK14, MAPK3, MGLL, MMRN1, MPIG6B, MPL, NHLRC2, OLA1, ORM1, ORM2, P2RY1, P2RY12, PCDH7, PCYOX1L, PDGFA, PDGFB, PDPK1, PDPN, PECAM1, PF4, PFN1, PHACTR2, PIK3CA, PIK3CB, PIK3CG, PIK3R1, PIK3R2, PIK3R3, PIK3R5, PIK3R6, PLA2G4A, PLCG2, PLEK, PLG, POTEKP, PPBP, PPIA, PRKCA, PRKCB, PRKCD, PRKCE, PRKCG, PRKCH, PRKCQ, PRKCZ, PROS1, PSAP, PTK2, PTPN1, PTPN11, PTPN6, QSOX1, RAB27B, RAC1, RAC2, RAF1, RAP1A, RAP1B, RAPGEF3, RAPGEF4, RARRES2, RASGRP1, RASGRP2, RHOA, RHOB, RHOG, SCCPDH, SCG3, SELENOP, SELP, SERPINA1, SERPINA3, SERPINA4, SERPINE1, SERPINF2, SERPING1, SHC1, SOD1, SOS1, SPARC, SPP2, SRC, SRGN, STX4, STXBP2, STXBP3, SYK, SYTL4, TAGLN2, TBXA2R, TEX264, TF, TGFB1, TGFB2, TGFB3, THBS1, THPO, TIMP1, TIMP3, TLN1, TMSB4X, TMX3, TOR4A, TRPC3, TRPC6, TRPC7, TTN, TUBA4A, VAV1, VAV2, VAV3, VCL, VEGFA, VEGFB, VEGFC, VEGFD, VTI1B, VWF, WDR1, YWHAZ